Simplified schematics of the mechanisms of replication fork restart upon replication stress
Time for remodeling: SNF2-family DNA translocases in replication fork metabolism and human disease. Sarah A. Joseph, et al. DNA Repair (Amst). ;95:102943-102943. PMC8092973, F1

When the replication machinery encounters a replication block (stop sign), replication fork progression stalls, leading to the formation of single-stranded DNA (ssDNA) that is rapidly coated by the RPA trimer (I). Restart of stalled forks can occur through lesion bypass by translesion synthesis or fork repriming (II-III). Translesion synthesis allows the direct bypass of the DNA lesion (II), while fork repriming promotes the restart of DNA synthesis downstream of the lesion (III). Alternative to lesion bypass, stalled forks can undergo reversal mediated by fork remodelers, including the SNF2-family members SMARCAL1, ZRANB3 and HLTF (IV). Fork reversal slows down replication fork progression, thus allowing sufficient time for repair of the lesion. Reset of reversed forks by the RECQ1 helicase can then promote the restart of DNA synthesis once the lesion has been removed (V). Fork reversal could also directly promote the bypass of the DNA lesion by enabling DNA synthesis on the nascent DNA strand of the sister chromatid (green) through template switching (not shown). Following fork reversal, the exposed ends of the regressed fork are stabilized by RAD51 to limit fork resection by the nucleases MRE11, DNA2 and EXO1 and protect the integrity of the fork (IV). Limited fork resection can facilitate fork restart through the reset of reversed forks or HR-dependent strand invasion catalyzed by the 3’-end of the resected regressed arm (not shown). BRCA1/2, RAD51 paralogs and Fanconi anemia proteins cooperate with RAD51 to control fork resection and maintain fork protection. Defective fork protection causes extensive fork resection and processing of the regressed fork by the endonucleases SLX4 and MUS81, leading to fork collapse (VI). Fork collapse can also result from MUS81-mediated cleavage of persistently arrested replication forks or from forks encountering single-strand DNA breaks. Collapsed forks are repaired by HR-mediated fork restart pathways dependent on RAD51 and/or RAD52 (VI-VIII). Key factors involved in each pathway and described in the main text are indicated.

Text mining of the figure suggests these Homo sapiens genes: PRIMPOL, POLN, POLI, POLK, REV1, MCM3, MCM5, MCM4, MCM7, MCM6, MCM2, CDC45, SMARCAL1, ZRANB3, HLTF, FBH1, RAD51, RADX, BRCA1, BARD1, BRCA2, PALB2, RAD51C, XRCC2, FANCA, FANCD2, RAD52, EXD2, PCNA, SAMHD1, CHD4, MRE11, EXO1, PARP1, ATRX, SETD1A, WRNIP1, MUS81, SLX4, MCM8, MCM9, HROB, POLD3
